hsa-miR-4298
Homo sapiens, miRTarBase

Content: experimentally tested microRNA to target interactions; genes are those of the organism named

Weak evidence from HITS-CLIP, PMID 19536157 (6):
CIAO1, GNL3L, F9, TMEM120B, STARD8, ISY1

Weak evidence from HITS-CLIP, PMID 23313552 (1):
DNAL1

Weak evidence from HITS-CLIP, PMID 23824327 (16):
APOLD1, ASAH2B, MLXIP, FAM186A, ASAH2, RILPL1, KCNK5, WDR12, TMEM245, FAHD1, SIGLEC10, SP140L, SYNC, MIOX, ERGIC1, PHAX

Weak evidence from HITS-CLIP, PMID 27418678 (1):
ZC3H12D

Weak evidence from PAR-CLIP, PMID 20371350 (2):
LRRC3C, PEX26

Weak evidence from PAR-CLIP, PMID 22012620 (2):
DNAAF3 SOD2

Weak evidence from PAR-CLIP, PMID 22100165 (1):
- CLCN6 (Cl-/H+ antiporter 6)

Weak evidence from PAR-CLIP, PMID 23446348 (3):
- HECA (HECA ribonucleoprotein granule regulator)
- MCRIP2 (MAPK regulated corepressor interacting protein 2)
- TARDBP (TAR DNA binding protein)

Weak evidence from PAR-CLIP, PMID 23592263 (15):
- CCDC117 (coiled-coil domain containing 117)
- STK38 (serine/threonine kinase 38)
- CYP1B1 (cytochrome P450 family 1 subfamily B member 1)
- PCYT1A (phosphate cytidylyltransferase 1A, choline)
- SLC9A3 (solute carrier family 9 member A3)
- STMN1 (stathmin 1)
- METTL22 (methyltransferase 22, Kin17 lysine)
- P2RY2 (purinergic receptor P2Y2)
- GBA1 (glucosylceramidase beta 1)
- METTL21A (methyltransferase 21A, HSPA lysine)
- KIAA2013 (KIAA2013)
- CHAC1 (ChaC glutathione specific gamma-glutamylcyclotransferase 1)
- METTL1 (methyltransferase 1, tRNA methylguanosine)
- FARSA (phenylalanyl-tRNA synthetase subunit alpha)
- BAMBI (BMP and activin membrane bound inhibitor)

Weak evidence from PAR-CLIP, PMID 26701625 (13):
PKM, TPM3, ARRB2, MEF2D, FBXW7, JADE2, G6PD, EIF5, RAB1B, ATG9A, HSP90AB1, EI24, GAN

Weak evidence from PAR-CLIP, PMID 27292025 (1):
- PPP1R16B (protein phosphatase 1 regulatory subunit 16B)
